# C1y-C5x:N1a+*-*+O5x:C1y+C1y-C1y+C1y
KEGG reaction class RC00781 (atom-type changes at the reaction centre, the different atoms and the matched atoms)

Substrate-product pairs
UDP-2-acetamido-4-dehydro-2,6-dideoxyglucose / UDP-2-acetamido-4-amino-2,4,6-trideoxy-alpha-D-glucose
GDP-4-dehydro-6-deoxy-D-mannose / GDP-4-amino-4,6-dideoxy-alpha-D-mannose
1D-1-Guanidino-3-amino-1,3-dideoxy-scyllo-inositol / 1D-1-Guanidino-1-deoxy-3-dehydro-scyllo-inositol
dTDP-3-oxo-6-deoxy-D-glucose / dTDP-3-amino-3,6-dideoxy-D-glucose
Kanosamine 6-phosphate / 3-Dehydro-D-glucose 6-phosphate
dTDP-3-amino-3,6-dideoxy-alpha-D-galactopyranose / dTDP-3-dehydro-6-deoxy-alpha-D-galactopyranose
dTDP-4-amino-4,6-dideoxy-D-glucose / dTDP-4-oxo-6-deoxy-D-glucose
UDP-2-acetamido-4-dehydro-2,6-dideoxyglucose / UDP-2-acetamido-4-amino-2,4,6-trideoxy-D-galactose
dTDP-4-amino-4,6-dideoxy-D-galactose / dTDP-4-oxo-6-deoxy-D-glucose
3'-Keto-3'-deoxy-AMP / 3'-Amino-3'-deoxy-AMP
UDP-2-acetamido-2,6-dideoxy-beta-L-arabino-hexos-4-ulose / UDP-4-amino-4,6-dideoxy-N-acetyl-beta-L-altrosamine
UDP-2-acetamido-3-amino-2,3-dideoxy-alpha-D-glucuronate / UDP-2-acetamido-2-deoxy-alpha-D-ribo-hex-3-uluronate
UDP-3-ketoglucose / UDP-kanosamine
3''-Oxogentamicin A2 / 3''-Amino-3''-deoxygentamicin A2
UDP-2-acetamido-2,6-dideoxy-beta-L-arabino-hexos-4-ulose / UDP-4-amino-4,6-dideoxy-N-acetyl-beta-L-idosamine
Kanamycin B / 2'-Dehydrokanamycin A
2,4,6/3,5-Pentahydroxycyclohexanone / 1-Amino-1-deoxy-scyllo-inositol

Reactions
UDP-2-acetamido-4-amino-2,4,6-trideoxy-alpha-D-glucose + 2-Oxoglutarate <=> UDP-2-acetamido-4-dehydro-2,6-dideoxyglucose + L-Glutamate (R04529)
GDP-4-amino-4,6-dideoxy-alpha-D-mannose + 2-Oxoglutarate <=> GDP-4-dehydro-6-deoxy-D-mannose + L-Glutamate (R10460)
1D-1-Guanidino-3-amino-1,3-dideoxy-scyllo-inositol + Pyruvate <=> 1D-1-Guanidino-1-deoxy-3-dehydro-scyllo-inositol + L-Alanine (R03502)
dTDP-3-oxo-6-deoxy-D-glucose + L-Glutamate <=> dTDP-3-amino-3,6-dideoxy-D-glucose + 2-Oxoglutarate (R06423)
Kanosamine 6-phosphate + 2-Oxoglutarate <=> 3-Dehydro-D-glucose 6-phosphate + L-Glutamate (R10698)
dTDP-3-amino-3,6-dideoxy-alpha-D-galactopyranose + 2-Oxoglutarate <=> dTDP-3-dehydro-6-deoxy-alpha-D-galactopyranose + L-Glutamate (R09824)
dTDP-4-amino-4,6-dideoxy-D-glucose + 2-Oxoglutarate <=> dTDP-4-oxo-6-deoxy-D-glucose + L-Glutamate (R02773)
UDP-2-acetamido-4-dehydro-2,6-dideoxyglucose <=> UDP-2-acetamido-4-amino-2,4,6-trideoxy-D-galactose (R13087)
UDP-2-acetamido-4-dehydro-2,6-dideoxyglucose + L-Glutamate <=> UDP-2-acetamido-4-amino-2,4,6-trideoxy-D-galactose + 2-Oxoglutarate (R13442)
dTDP-4-amino-4,6-dideoxy-D-galactose + 2-Oxoglutarate <=> dTDP-4-oxo-6-deoxy-D-glucose + L-Glutamate (R04438)
3'-Keto-3'-deoxy-AMP <=> 3'-Amino-3'-deoxy-AMP (R05670)
UDP-4-amino-4,6-dideoxy-N-acetyl-beta-L-altrosamine + 2-Oxoglutarate <=> UDP-2-acetamido-2,6-dideoxy-beta-L-arabino-hexos-4-ulose + L-Glutamate (R09825)
UDP-2-acetamido-2-deoxy-alpha-D-ribo-hex-3-uluronate + L-Glutamate <=> UDP-2-acetamido-3-amino-2,3-dideoxy-alpha-D-glucuronate + 2-Oxoglutarate (R10141)
UDP-3-ketoglucose + L-Glutamate <=> UDP-kanosamine + 2-Oxoglutarate (R06586)
3''-Oxogentamicin A2 + L-Glutamate <=> 3''-Amino-3''-deoxygentamicin A2 + 2-Oxoglutarate (R11291)
UDP-2-acetamido-2,6-dideoxy-beta-L-arabino-hexos-4-ulose + L-Glutamate <=> UDP-4-amino-4,6-dideoxy-N-acetyl-beta-L-idosamine + 2-Oxoglutarate (R12606)
Kanamycin B + 2-Oxoglutarate + Oxygen <=> 2'-Dehydrokanamycin A + Succinate + Ammonia + CO2 (R10312)
L-Glutamine + 2,4,6/3,5-Pentahydroxycyclohexanone <=> 2-Oxoglutaramate + 1-Amino-1-deoxy-scyllo-inositol (R02781)

Pathways
Streptomycin biosynthesis (rn00521)
Polyketide sugar unit biosynthesis (rn00523)
Neomycin, kanamycin and gentamicin biosynthesis (rn00524)
Acarbose and validamycin biosynthesis (rn00525)
Biosynthesis of various nucleotide sugars (rn00541)
Biosynthesis of various antibiotics (rn00998)
Biosynthesis of ansamycins (rn01051)
Metabolic pathways (rn01100)
Biosynthesis of secondary metabolites (rn01110)
Biosynthesis of nucleotide sugars (rn01250)

Orthologs
dTDP-4-amino-4,6-dideoxygalactose transaminase [EC:2.6.1.59] (K02805)
L-glutamine:scyllo-inosose aminotransferase [EC:2.6.1.50] (K05957)
puromycin biosynthesis protein Pur4 [EC:2.-.-.-] (K12630)
perosamine synthetase [EC:2.6.1.102] (K13010)
UDP-2-acetamido-2-deoxy-ribo-hexuluronate aminotransferase [EC:2.6.1.98] (K13017)
dTDP-4-amino-4,6-dideoxy-D-glucose transaminase [EC:2.6.1.33] (K13308)
UDP-4-amino-4,6-dideoxy-L-N-acetyl-beta-L-altrosamine transaminase [EC:2.6.1.92] (K15895)
UDP-N-acetylbacillosamine transaminase [EC:2.6.1.34] (K15910)
3-amino-5-hydroxybenzoate synthase [EC:4.2.1.144 2.6.1.-] (K16016)
3-dehydro-glucose-6-phosphate---glutamate transaminase [EC:2.6.1.104] (K18653)
dTDP-3-amino-3,6-dideoxy-alpha-D-glucopyranose transaminase [EC:2.6.1.89] (K19854)
dTDP-4-amino-4,6-dideoxy-D-glucose transaminase [EC:2.6.1.33] (K20428)
dTDP-4-amino-4,6-dideoxy-D-glucose transaminase [EC:2.6.1.33] (K20429)
aminotransferase [EC:2.6.1.-] (K20572)
kanamycin B dioxygenase [EC:1.14.11.37] (K20574)
pyridoxal phosphate-dependent aminotransferase [EC:2.6.1.-] (K20591)
dTDP-3-amino-3,6-dideoxy-alpha-D-galactopyranose transaminase [EC:2.6.1.90] (K20680)
dTDP-4-amino-4,6-dideoxy-D-glucose/dTDP-4-amino-2,4-dideoxy-beta-L-xylose transaminase [EC:2.6.1.33 2.6.1.-] (K21328)
dTDP-3-amino-3,6-dideoxy-alpha-D-glucopyranose transaminase [EC:2.6.1.89] (K24250)
UDP-4-amino-4,6-dideoxy-N-acetyl-beta-L-idosamine transaminase / UDP-N-acetylbacillosamine transaminase [EC:2.6.1.- 2.6.1.34] (K24280)
UDP-4-amino-4,6-dideoxy-N-acetyl-beta-L-altrosamine / UDP-2-acetamido-4-dehydro-2,6-dideoxyglucose transaminase [EC:2.6.1.92 2.6.1.-] (K25626)
UDP-4-amino-4-deoxy-L-arabinose-oxoglutarate aminotransferase (K26217)
